EC 2.5.1.6: methionine adenosyltransferase (BRENDA) (part 2 of 6)
Reaction: ATP + L-methionine + H2O = phosphate + diphosphate + S-adenosyl-L-methionine

Takusagawa, F.; Kamitori, S.; Markham, G.D. Structure and function of S-adenosylmethionine synthetase: Crystal structures of S-adenosylmethionine synthetase with ADP, BrADP, and PPi at 2.8.ANG. resolution (1996), Biochemistry, 35, 2586-2596.
Organisms: Escherichia coli
Protein: metK (P0A817)
Subunits: tetramer two subunits form a spherical dimer and pairs of these dimers form a tetrameric enzyme
Crystal structure: hexagonal bipyramid crystals of the pyrophosphate complex grown from a solution containing phosphate, diphosphate, sulfate and Mg2+. Crystals of the ADP complex grown obtained from a solution containing phosphate, ADP, sulfate and Mg2+. Crystals of the BrADP complex obtained by a soaking method: pyrophosphate-MAT crystals obtained from a solution containing phosphate, sulfate and Mg2+, and replaced the mother liquor with a solution containing BrATP, Tris-HCl buffer, Mg+2 and ammonium sulfate

Mingorance, J.; Alvarez, L.; Pajares, M.A.; Mato, J.M. Recombinant rat liver S-adenosyl-L-methionine synthetase tetramers and dimers are in equilibrium (1997), Int. J. Biochem. Cell Biol., 29, 485-491.
Organisms: Rattus norvegicus
Source tissue: liver
Subunits: dimer (recombinant enzyme is present in two different oligomeric forms that can be separated by hydrophobic chromatography and DMSO elution); tetramer
Temperature optimum: 37 °C (assay at)
Cloning: expressed in Escherichia coli BL21(DE3)

Schroeder, G.; Eichel, J.; Breinig, S.; Schroeder, J. Three differentially expressed S-adenosylmethionine synthetases from Catharanthus roseus: molecular and functional characterization (1997), Plant Mol. Biol., 33, 211-222.
Organisms: Catharanthus roseus
Protein: SAMS1 (Q96551), SAMS2 (Q96552), SAMS3 (Q96553) (SAMS1 (Q96551): SAMS1; Madagascar perwinkle, L. G. Don, line CP3a, three isoenzymes: SAMS 1, 2 and 3; SAMS2 (Q96552): SAMS2; Madagascar perwinkle, L. G. Don, line CP3a, three isoenzymes: SAMS 1, 2 and 3; SAMS3 (Q96553): SAMS3; Madagascar perwinkle, L. G. Don, line CP3a, three isoenzymes: SAMS 1, 2 and 3)
Substrates and products: ATP + L-methionine + H2O -> S-adenosyl-L-methionine + phosphate + diphosphate
Metals and ions: K+ (monovalent cations required for optimal activity, 50 mM K+ sufficient for full activity, can be replaced by NH4+ but not by Na+); Mg2+ (strictly dependent on divalent cations with maximum activity at 5mM and Mg2+ fully replaceable by Mn2+ or Co2+ salts)
Inhibitors (-): 5-amino-L-norvaline (10-25% inhibition with 5 mM; 10-25% inhibition with 5 mM; 10-25% inhibition with 5 mM); ADP (35-50% inhibition with 5 mM; 35-50% inhibition with 5 mM; 35-50% inhibition with 5 mM); CTP (60-70% inhibition with 5 mM; 60-70% inhibition with 5 mM; 60-70% inhibition with 5 mM); Ethionine (32-38% inhibition with 5 mM; 32-38% inhibition with 5 mM; 32-38% inhibition with 5 mM); GTP (not accepted as a substrate but inhibits the reaction in the presence of ATP, 70-80% inhibition with 5 mM; not accepted as a substrate but inhibits the reaction in the presence of ATP, 70-80% inhibition with 5 mM; not accepted as a substrate but inhibits the reaction in the presence of ATP, 70-80% inhibition with 5 mM); addition of reducing agents has no effect; addition of reducing agents has no effect; addition of reducing agents has no effect; putrescine (15-25% inhibition with 5 mM; 15-25% inhibition with 5 mM; 15-25% inhibition with 5 mM); spermidine (15-34% inhibition with 5 mM; 15-34% inhibition with 5 mM; 15-34% inhibition with 5 mM); spermine (30-40% inhibition with 5 mM; 30-40% inhibition with 5 mM; 30-40% inhibition with 5 mM); tripolyphosphate (strong inhibitor; strong inhibitor; strong inhibitor)
Ki: 0.035 mM for tripolyphosphate
KM: 0.1 mM for L-methionine; 0.18 mM for ATP; 0.25 mM for ATP; 0.31 mM for ATP
Subunits: monomer (gel filtration)
Molecular weight: 42560 Da (SAMS 3, gel filtration); 43000 Da (SAMS 2, gel filtration); 43050 Da (SAMS 1, gel filtration)
pH optimum: 7-8.3 (three isoenzymes)
Temperature optimum: 37 °C (assay at); 37-45 °C
Cloning: three isoenzymes expressed in Escherichia coli

Avila, M.A.; Corrales, F.J.; Ruiz, F.; Sanchez-Gongora, E.; Mingorance, J.; Carretero, M.V.; Mato, J.M. Specific interaction of methionine adenosyltransferase with free radicals (1998), Biofactors, 8, 27-32.
Organisms: Rattus norvegicus
Natural substrates and products: ATP + L-methionine + H2O -> S-adenosyl-L-methionine + phosphate + diphosphate (MAT activity controls cellular glutathione levels, polyamine synthesis and folate cycling)
Inhibitors (-): 3-morpholinosydnoniimide (loss of liver MAT activity in vivo); bacterial lipopolysaccharide (decreases MAT activity in vivo); hydrogen peroxide (inactives CHO cells-MAT, prevented by desferoxamine. Time- and dose-dependent inactivation of MAT I/III, activity recovered by addition of glutathione); L-buthionine-(S,R)-sulfoximine (inhibits glutathione synthesis and this decreases MAT activity in vivo. Prevented by the administration of glutathione-ethyl ester); MAT is inactivated after 6 h of incubation in hypoxia (3% O2) in rat hepatocytes, prevented by NG-monomethyl-L-arginine methyl ester. Hepatic MAT s a sensible target for free radicals in vivo; S-nitrosylated glutathione (rapid and dose-dependent loss of enzymatic activity of MAT I/III); SIN-1 (rapid and dose-dependent loss of enzymatic activity of MAT I/III)
Source tissue: liver

Halim, A.B.; LeGros, L.; Geller, A.; Kotb, M. Expression and functional interaction of the catalytic and regulatory subunits of human methionine adenosyltransferase in mammalian cells (1999), J. Biol. Chem., 274, 29720-29725.
Organisms: Homo sapiens
Protein: 3 isoenzymes: MAT-I, MAT-II, MAT-III
Substrates and products: ATP + L-methionine + H2O -> S-adenosyl-L-methionine + phosphate + diphosphate
KM: 0.015 mM for L-methionine; 0.016 mM for L-methionine (alpha2-transfected MAT II, two kinetic forms); 0.02 mM for L-methionine (recombinant MAT II co-expressing alpha2 and beta subunits); 0.075 mM for L-methionine (alpha2-transfected MAT II, two kinetic forms)
Source tissue: liver (MAT I/III isozymes); isoenzyme MAT-II present in all tissues
Subunits: alpha2 and beta subunits of MAT II associate spontaneously
Cloning: His-tagged recombinant MAT II alpha2 subunit expressed in COS-1 cells

Taylor, J.C.; Markham, G.D. The bifunctional active site of S-adenosylmethionine synthetase. Roles of the active site aspartates (1999), J. Biol. Chem., 274, 32909-32914.
Organisms: Escherichia coli, Escherichia coli XL1-Blue
Protein: metK (P0A817) (XL1-Blue strain) [Escherichia coli, Escherichia coli XL1-Blue]
Substrates and products: S-adenosylmethionine synthesis and tripolyphosphatase activity messured for six aspartate-mutants [Escherichia coli, Escherichia coli XL1-Blue]
Metals and ions: Mg2+ (cannot be replaced by Ca2+) [Escherichia coli]
Subunits: tetramer (native polyacrylamide gel electrophoresis) [Escherichia coli]
Purification: method that includes ammonium sulfate fraction, phenyl-Sepharose HR chromatographies and amminohexyl-Sepharose anion exchange [Escherichia coli]

Chamberlin, M.E.; Ubagai, T.; Pao, V.Y.; Pearlstein, R.A.; Yang Chou, J. Structural requirements for catalysis and dimerization of human methionine adenosyltransferase I/III (2000), Arch. Biochem. Biophys., 373, 56-62.
Organisms: Homo sapiens
Substrates and products: ATP + L-methionine + H2O -> S-adenosyl-L-methionine + phosphate + diphosphate
KM: 0.024 mM for L-methionine (wild-type); 0.08 mM for L-methionine (S283T mutant); 0.088 mM for L-methionine (Q113A mutant, S-adenosylmethionine synthesis); 0.22 mM for L-methionine (wild-type)
Subunits: dimer (substrate and/or reaction products promotes dimer formation)
Cloning: expressed in M15 bacteria

del Pino, M.M.; Corrales, F.J.; Mato, J.M. Hysteretic behavior of methionine adenosyltransferase III. Methionine switches between two conformations of the enzyme with different specific activity (2000), J. Biol. Chem., 275, 23476-23482.
Organisms: Rattus norvegicus
Protein: two MAT III isoforms
Natural substrates and products: ATP + L-methionine + H2O -> S-adenosyl-L-methionine + phosphate + diphosphate (two reaction steps: S-adenosylmethionine synthesis and tripolyphosphate hydrolysis. Tripolyphosphate hydrolysis is the rate determining reaction)
Substrates and products: ATP + L-methionine + H2O -> S-adenosyl-L-methionine + phosphate + diphosphate (mechanism); tripolyphosphate + H2O -> diphosphate + phosphate
Activators (+): ATP (tripolyphosphatase activity stimulated by preincubation with ATP and methionine); methionine (stimulation of activity demonstrated in vivo. Tripolyphosphatase activity stimulated by preincubation with ATP and methionine); no effect with ADP and methionine or S-adenosylmethionine
Inhibitors (-): ATP (ATP and methionine act as a switch between two different MAT III isoforms); L-methionine (ATP and methionine act as a switch between two different MAT III isoforms); nitric oxide (two MAT III isoforms, one with low tripolyphosphatase activity that is insensitive to NO and another with high tripolyphosphatase activity that is inhibited by NO); S-nitrosoglutathione (inhibits S-adenosylmethionine sinthetase activity)
kcat: 0.125 s-1 for tripolyphosphate (tripolyphosphatase activity); 0.583 s-1 for S-adenosylmethionine (S-adenosylmethionine synthesis)
Source tissue: liver
Temperature optimum: 37 °C (assay at)
Purification: method that includes DEAE-Sepharose, phenyl-Sepharose and blue-Sepharose chromatographies and ultrafiltration

Ekegren, T.; Aquilonius, S.M.; Gomes-Trolin, C. A comparative study of methionine adenosyltransferase activity and regional distribution in mammalian spinal cord (2000), Biochem. Pharmacol., 60, 441-445.
Organisms: Bos taurus, Macaca mulatta, Felis catus, Rattus norvegicus, Sus scrofa
Protein: cat [Felis catus]; Sprague-Dawley rats [Rattus norvegicus]; pig [Sus scrofa]
Substrates and products: ATP + L-methionine + H2O -> S-adenosyl-L-methionine + phosphate + diphosphate [Rattus norvegicus, Sus scrofa, Bos taurus, Felis catus, Macaca mulatta]
KM: 0.0029 mM for L-methionine [Felis catus]; 0.003 mM for L-methionine [Macaca mulatta]
Source tissue: spinal cord [Rattus norvegicus, Sus scrofa, Bos taurus, Felis catus, Macaca mulatta]
pH optimum: 7.7 (assay at) [Sus scrofa, Bos taurus, Felis catus, Macaca mulatta]
Temperature optimum: 37 °C (assay at) [Rattus norvegicus, Sus scrofa, Bos taurus, Felis catus, Macaca mulatta]
Stability: significant decrease during the interval from 0-8 hr at 23ºC after decapitation. From here up to 72 hs post-mortem at 4ºC the activity remains at 60% of the initial value [Rattus norvegicus]

LeGros, H.L., Jr.; Halim, A.B.; Geller, A.M.; Kotb, M. Cloning, expression, and functional characterization of the b regulatory subunit of human methionine adenosyltransferase (MAT II) (2000), J. Biol. Chem., 275, 2359-2366.
Organisms: Escherichia coli, Homo sapiens
Protein: MAT2B (Q9NZL9) (MAT2B (Q9NZL9): MAT-II) [Homo sapiens]
Substrates and products: ATP + L-methionine + H2O -> S-adenosyl-L-methionine + phosphate + diphosphate [Escherichia coli, Homo sapiens]
KM: 0.022 mM for L-methionine (one kinetic form of alpha-two subunit in the presence of beta subunit) [Homo sapiens]; 0.03-0.038 mM for L-methionine (one kinetic form of alpha subunit in the presence of beta subunit) [Escherichia coli]; 0.06-0.1 mM for L-methionine (alpha-two subunit) [Homo sapiens]; 0.065-0.08 mM for L-methionine (alpha subunit at low L-methionine concentrations) [Escherichia coli]; 0.076 mM for L-methionine (one kinetic form of alpha-two subunit in the presence of beta subunit) [Homo sapiens]; 0.08-0.09 mM for L-methionine (alpha subunit at high L-methionine concentrations. Also one kinetic form of alpha subunit in the presence of beta subunit) [Escherichia coli]
Subunits: beta subunit has a regulatory function. MAT II beta subunit associates spontaneously with Escherichia coli MAT alpha subunit as well as with the recombinant human MAT II alpha-two subunit [Homo sapiens]
Molecular weight: 38000-39000 Da (MAT II beta subunit, gel filtration) [Homo sapiens]
Cloning: expressed in Escherichia coli M15(Qiagen) [Homo sapiens]
Purification: two methods: the first involved purification of the His-tagged protein under denaturing conditions of 8M urea and the second involved separation of SDS-PAGE [Homo sapiens]

Lopez-Vara, M.C.; Gasset, M.; Pajares, M.A. Refolding and characterization of rat liver methionine adenosyltransferase from Escherichia coli inclusion bodies (2000), Protein Expr. Purif., 19, 219-226.
Organisms: Rattus norvegicus
Specific activity: different values in refolding and purification process; 0.039 µmol/min/mg (MAT I); 0.096 µmol/min/mg (glutathione/glutathione disulfide-refolded MAT III); 0.098 µmol/min/mg (MAT III); 0.1 µmol/min/mg (glutathione/glutathione disulfide-refolded MAT I); 0.11 µmol/min/mg (dithiothreitol-refolded MAT III)
Source tissue: liver
Molecular weight: 48000 Da (monomer, gel filtration and immunoblotting); 89130 Da (glutathione/glutathione disulfide-refolded MAT III, gel filtration); 92700 Da (dithiothreitol-refolded MAT III, gel filtration); 110000 Da (MAT III, gel filtration); 194900 Da (glutathione/glutathione disulfide-refolded MAT I, gel filtration); 210000 Da (MAT I)
pH optimum: 7.5-9.5 (glutathione/glutathione disulfide-refolded MAT I); 7.7-8.8 (MAT III, MAT I and dithiothreitol-refolded MAT III); 8.5-10 (glutathione/glutathione disulfide-refolded MAT III)
Cloning: expressed in Escherichia coli BL21(DE3)
Purification: method that includes DEAE-Sephacel chromatography and phenyl Sepharose CL-4B chromatography
Renaturation: refolding by direct dialysis or by dilution after treatment with urea under several conditions

Lu, S.C.; Alvarez L.A.; Huang, Z.Z.; Chen, L.; An, W.; Corrales F.J.; Avila, M.A.; Kanel, G.; Mato, J.A. Methionine adenosyltransferase 1ª knockout mice are predisposed to liver injury and exhibit increased expression of genes involved in proliferation (2001), Proc. Natl. Acad. Sci. USA, 98, 5560-5565.
Organisms: Mus musculus
Source tissue: liver three isofunctional forms

Corrales, F.J.; Perez-Mato, I.; Sanchez Del Pino, M.M.; Ruiz, F.; Castro, C.; Garcia-Trevijano, E.R.; Latasa, U.; Martinez-Chantar, M.L.; Martinez-Cruz, A.; Avila, M.A.; Mato, J.M. Regulation of mammalian liver methionine adenosyltransferase (2002), J. Nutr., 132, 2377S-2381S.
Organisms: Escherichia coli, Homo sapiens, Rattus norvegicus
Inhibitors (-): bacterial lipopolysaccharide (results in the accumulation of nitrites and nitrates in serum and in the inactivation of MAT I/III) [Rattus norvegicus]; carbon tetrachloride (depletion of glutathione levels reduces MAT I/III activities in vivo) [Rattus norvegicus]; Fumarylacetoacetate (reduces MAT I/III activity) [Homo sapiens]; hydrogen peroxide (reduces MAT I/III activity) [Homo sapiens]; hydrogen peroxide [Rattus norvegicus]; L-buthionine-(S,R)-sulfoximine (inactivates hepatic MAT, prevented by the administration of glutathione-ethyl ester) [Rattus norvegicus]; reactive oxygen and nitrogen species induce the inactivation of MAT I/III [Homo sapiens]; nitric oxide (inactivates hepatic MAT) [Rattus norvegicus]; p-chloromercuribenzoate (reduces MAT I/III activity) [Homo sapiens]; S-nitrosoglutathione (inactivates MATI/III by 70%) [Rattus norvegicus]; S-nitrosoglutathione monoethyl ester (inactivates) [Rattus norvegicus]
Subunits: tetramer [Escherichia coli, Homo sapiens, Rattus norvegicus]

Lu, Z.J.; Markham, G.D. Enzymatic properties of S-adenosylmethionine synthetase from the archaeon Methanococcus jannaschii (2002), J. Biol. Chem., 277, 16624-16631.
Organisms: Methanocaldococcus jannaschii
Protein: hypertermophilic archaeon
Natural substrates and products: ATP + L-methionine + H2O => S-adenosyl-L-methionine + phosphate + diphosphate
Substrates and products: 2'-deoxy-ATP + L-methionine + H2O => ?; 3'-deoxy-ATP + L-methionine + H2O => ?; ATP + D-methionine + H2O -> S-adenosyl-D-methionine + phosphate + diphosphate; ATP + L-ethionine + H2O -> S-adenosyl-L-ethionine + phosphate + diphosphate; ATP + L-methionine methyl ester + H2O -> S-adenosyl-L-methionine methyl ester + phosphate + diphosphate; CTP + L-methionine + H2O -> S-cytosyl-L-methionine + phosphate + diphosphate; GTP + L-methionine + H2O -> S-guanosyl-L-methionine + phosphate + diphosphate; no activity with methional, methioninol, 3-methylthiopropylamine; UTP + L-methionine + H2O -> S-urasyl-L-methionine + phosphate + diphosphate
Metals and ions: K+ (enhances Kcat and decrees Km values for both substrates); Mg2+ (absolute requirement)
Inhibitors (-): GTP (competitive with respect to ATP and noncompetitive with L-methionine); L-ethionine (competitive with respect to methionine for S-adenosylmethionine formation and noncompetitive with respect to ATP); no inhibition with cycloleucine, L-homocysteine, L-norleucine, L-cis-2-amino-4-methoxy-3-butenoic acid, S-adenosylhomocysteine, 5'-methylthioadenosine, sinefungin; phosphate (competitive toward both ATP and methionine); S-adenosylmethionine (noncompetitive inhibitor with respect to ATP and methionine)
KM: 0.22 mM for ATP (saturated with KCl); 0.24 mM for L-methionine; 0.26 mM for ATP; 0.3 mM for L-methionine (saturated with KCl); 0.4 mM for CTP; 0.62 mM for GTP; 0.74 mM for L-ethionine; 1.1 mM for L-methionine; 1.4 mM for ATP; 2.2 mM for UTP; 2.6 mM for L-methionine methyl esther; 3.5 mM for D-methionine
Subunits: dimer (2 * 45000)
Molecular weight: 45000 Da (2 * 45000); 86000 Da (recombinant enzyme, gel filtration)
Temperature optimum: 70 °C (optimal growth temperature for Methanococcus jannaschii: 87°C)
Cloning: expressed in Escherichia coli BL21(DE3)codon plus/pMJ1208-strain with a decahistidine tag on the N-terminus
Purification: recombinant enzyme purified by a method that includes Ni2+-His binding resin, HiLoad Q-Sepharose and Sephadex-200 chromatography

Reguera, R.M.; Balana-Fouce, R.; Perez-Pertejo, Y.; Fernandez, F.J.; Garcia-Estrada, C.; Cubria, J.C.; Ordonez, C.; Ordonez, D. Cloning expression and characterization of methionine adenosyltransferase in Leishmania infantum promastigotes (2002), J. Biol. Chem., 277, 3158-3167.
Organisms: Leishmania infantum
Substrates and products: ATP + L-methionine + H2O -> phosphate + diphosphate + S-adenosyl-L-methionine
Inhibitors (-): ATP; diphosphate (inhibition for S-adenosylmethionine and L-methonine); S-adenosyl-L-ethionine; S-adenosyl-L-homocysteine; S-adenosylmethionine (more than 50% inhibition at 1 mM); tripolyphosphate (competitive with ATP; non competitive with L-methionine)
Ki: 0.2 mM for tripolyphosphate (inhibition with respect to L-methionine); 0.25 mM for tripolyphosphate (inhibition with respect to ATP); 0.3 mM for diphosphate (inhibition with respect to ATP); 0.35 mM for diphosphate (inhibition with respect to L-methionine); 0.8 mM for ATP (noncompetitive inhibition at 0.5-5 mM ATP concentrations); 4 mM for S-adenosylmethionine (noncompetitive inhibition at 0.5-5 mM L-methionine concentrations)
kcat: 0.0000883 s-1 for ATP; 0.0000883 s-1 for S-adenosylmethionine
Subunits: dimer
Molecular weight: 49000 Da (native MAT-II, gel filtration); 249000 Da (recombinant MAT-II, gel filtration)
Cloning: His6-tagged fusion protein expressed in Escherichia coli
Purification: recombinant MAT II purified by a method that includes Ni-agarose bead affinity capture. Alternative method includes Triton X-100 and 8 mM urea buffered extraction of inclusion body phase and dialysis

Taylor, J.C.; Takusagawa, F.; Markham, G.D. The active site loop of S-adenosylmethionine synthetase modulates catalytic efficiency (2002), Biochemistry, 41, 9358-9369.
Organisms: Escherichia coli, Escherichia coli XL1-Blue
Protein: metK (P0A817) (XL1-Blue strain) [Escherichia coli, Escherichia coli XL1-Blue]
Substrates and products: ATP + L-methionine + H2O -> S-adenosyl-L-methionine + phosphate + diphosphate [Escherichia coli, Escherichia coli XL1-Blue]; tripolyphosphate + H2O -> diphosphate + phosphate [Escherichia coli, Escherichia coli XL1-Blue]
KM: 0.0013 mM for tripolyphosphate (wild type, tripolyphosphatase activity, in the presence of 0.1 mM of S-adenosylmethionine) [Escherichia coli]; 0.0015 mM for tripolyphosphate (G7 mutant, tripolyphosphatase activity, in absence of S-adenosylmethionine) [Escherichia coli]; 0.0016 mM for tripolyphosphate (G8 mutant, tripolyphosphatase activity, in absence of S-adenosylmethionine) [Escherichia coli]; 0.003 mM for tripolyphosphate (wild type, tripolyphosphatase activity, in absence of S-adenosylmethionine) [Escherichia coli]; 0.0032 mM for tripolyphosphate (G6 mutant, tripolyphosphatase activity, in absence of S-adenosylmethionine) [Escherichia coli]; 0.0053 mM for tripolyphosphate (G5 mutant, tripolyphosphatase activity, in absence of S-adenosylmethionine) [Escherichia coli]; 0.008 mM for tripolyphosphate (G8 mutant, tripolyphosphatase activity, in the presence of 0.1 mM of S-adenosylmethionine) [Escherichia coli]; 0.011 mM for tripolyphosphate (G6 mutant, tripolyphosphatase activity, in the presence of 0.1 mM of S-adenosylmethionine) [Escherichia coli]; 0.014 mM for tripolyphosphate (RLL mutant, tripolyphosphatase activity, in absence of S-adenosylmethionine) [Escherichia coli]; 0.015 mM for tripolyphosphate (G7 mutant, tripolyphosphatase activity, in the presence of 0.1 mM of S-adenosylmethionine) [Escherichia coli]; 0.024 mM for tripolyphosphate (G5 mutant, tripolyphosphatase activity, in the presence of 0.1 mM of S-adenosylmethionine) [Escherichia coli]; 0.026 mM for tripolyphosphate (RLL mutant, tripolyphosphatase activity, in the presence of 0.1 mM of S-adenosylmethionine) [Escherichia coli]; 0.026 mM for ATP (G6 mutant, S-adenosylmethionine synthesis) [Escherichia coli]; 0.045 mM for ATP (RLL and G8 mutants, S-adenosylmethionine synthesis) [Escherichia coli]; 0.069 mM for ATP (G7 mutants, S-adenosylmethionine synthesis) [Escherichia coli]; 0.073 mM for ATP (wild-type S-adenosylmethionine synthesis) [Escherichia coli]; 0.087 mM for ATP (G5 mutant S-adenosylmethionine synthesis) [Escherichia coli]; 0.092 mM for L-methionine (wild-type, S-adenosylmethionine synthesis) [Escherichia coli]; 0.23 mM for L-methionine (RLL mutant, S-adenosylmethionine synthesis) [Escherichia coli]; 0.3 mM for L-methionine (G6 mutant, S-adenosylmethionine synthesis) [Escherichia coli]; 0.49 mM for L-methionine (G7 mutant, S-adenosylmethionine synthesis) [Escherichia coli]; 0.62 mM for L-methionine (G8 mutant, S-adenosylmethionine synthesis) [Escherichia coli]; 0.77 mM for L-methionine (G5 mutant, S-adenosylmethionine synthesis) [Escherichia coli]
kcat: 0.000000217 s-1 for tripolyphosphate (G8 mutant, tripolyphosphatase activity) [Escherichia coli]; 0.000000367 s-1 for S-adenosylmethionine (RLL mutant, S-adenosylmethionine synthesis) [Escherichia coli]; 0.00000045 s-1 for S-adenosylmethionine (G6 mutant, S-adenosylmethionine synthesis) [Escherichia coli]; 0.000000617 s-1 for tripolyphosphate (G6 mutant, tripolyphosphatase activity) [Escherichia coli]; 0.000000633 s-1 for tripolyphosphate (G5 mutant, tripolyphosphatase activity) [Escherichia coli]; 0.000000667 s-1 for S-adenosylmethionine (G8 mutant, S-adenosylmethionine synthesis) [Escherichia coli]; 0.00000122 s-1 for tripolyphosphate (RLL and G7 mutants, tripolyphosphatase activity) [Escherichia coli]; 0.00000167 s-1 for tripolyphosphate (wild-type, tripolyphosphatase activity) [Escherichia coli]; 0.00000217 s-1 for S-adenosylmethionine (G5 mutant, S-adenosylmethionine synthesis) [Escherichia coli]; 0.000012 s-1 for S-adenosylmethionine (G7 mutant, S-adenosylmethionine synthesis) [Escherichia coli]; 0.000417 s-1 for S-adenosylmethionine (wild-type, S-adenosylmethionine synthesis) [Escherichia coli]
Subunits: tetramer (gel filtration and native gel electrophoresis) [Escherichia coli]
Purification: method that includes ammonium sulfate fraction, phenyl-Sepharose HR and hydroxylapetite CHT-1 chromatographies and amminohexyl-Sepharose anion exchange [Escherichia coli]

Okamoto, S.; Lezhava, A.; Hosaka, T.; Okamoto-Hosoya, Y.; Ochi, K. Enhanced expression of S-adenosylmethionine synthetase causes overproduction of actinorhodin in Streptomyces coelicolor A3(2) (2003), J. Bacteriol., 185, 601-609.
Organisms: Streptomyces coelicolor, Streptomyces coelicolor A3(2)
Protein: metK (Q9L0Y3) (KO-179 strain. Actinorhodin-overproducer) [Streptomyces coelicolor, Streptomyces coelicolor A3(2)]
Molecular weight: 46000 Da (2D-PAGE) [Streptomyces coelicolor]

Perez-Pertejo, Y.; Reguera, R.M.; Villa, H.; Garcia-Estrada, C.; Balana-Fouce, R.; Pajares, M.A.; Ordonez, D. Leishmania donovani methionine adenosyltransferase. Role of cysteine residues in the recombinant enzyme (2003), Eur. J. Biochem., 270, 28-35.
Organisms: Leishmania donovani
Protein: metk (Q9U6Q8)
Substrates and products: ATP + L-methionine + H2O -> phosphate + diphosphate + S-adenosyl-L-methionine; tripolyphosphate + H2O -> diphosphate + phosphate
Activators (+): S-adenosylmethionine (nonessential activator of tripolyphosphatase activity in the range of 0.005-0.100 mM)
Inhibitors (-): N-ethylmaleimide (time-dependent inactivation of both MAT activities); S-adenosylmethionine (non competitive inhibition)
Ki: 0.8 mM for S-adenosylmethionine (ATP concentrations of 0.5-5 mM); 4 mM for S-adenosylmethionine (L-methionine concentrations of 0.5-5 mM)
kcat: 0.004 s-1 for tripolyphosphate (tripolyphosphase activity); 0.032 s-1 for S-adenosylmethionine (S-adenosylmethionine synthesis activity)
Specific activity: 0.058 µmol/min/mg (tripolyphosphase activity); 0.2 µmol/min/mg (S-adenosylmethionine synthesis activity)
Subunits: dimer
Molecular weight: 48000 Da (MAT II, gel filtration)
Cloning: expressed in Escherichia coli XL-1Blue strain
Renaturation: refolding by a fourfold dilution refolding buffer up to a concentration of 2 M urea

Lu, S.C.; Mato, J.M. Role of methionine adenosyltransferase and S-adenosylmethionine in alcohol-associated liver cancer (2005), Alcohol, 35, 227-234.
Organisms: Homo sapiens, Rattus norvegicus
Protein: isoforms MAT1A, MAT2A [Homo sapiens, Rattus norvegicus]
Source tissue: carcinoma cell (hepatocellular carcinoma, MAT1A is replaced by MAT2A) [Homo sapiens]; liver (predominant expression of MAT1A, induction of MAT2A during periods of rapid growth and dedifferentiaition) [Rattus norvegicus]; liver (predominant expression of MAT1A, induction of MAT2A during periods of rapid growth and dedifferentiation) [Homo sapiens, Rattus norvegicus]
Variants: MAT1A knockout mice, spontaneous steatohepatitis develops by 8 months, hepatocellular carcinoma develops by 18 months [Rattus norvegicus]
Application: medicine (animals fed ethanol intragastrically for 9 weeks switch hepatic MAT expression from MAT1A to MAT2A followed by decrease in S-adenosylmethionine levels, hypomethylation of c-myc, increase in c-myc expression and increased DNA strand break accumulation) [Rattus norvegicus]; medicine (MAT1A knockout mice, spontaneous steatohepatitis develops by 8 months, hepatocellular carcinoma develops by 18 months) [Rattus norvegicus]; medicine (patients with acoholic liver disease, decrease in hepatic enzyme activity due to decreased MAT1A expression and inactivation of MAT1A-encoded isoenzymes) [Homo sapiens]

Wang, S.H.; Kuo, S.C.; Chen, S.C. High-performance liquid chromatography determination of methionine adenosyltransferase activity using catechol-O-methyltransferase-coupled fluorometric detection (2003), Anal. Biochem., 319, 13-20.
Organisms: Homo sapiens
Substrates and products: ATP + L-methionine + H2O -> phosphate + diphosphate + S-adenosyl-L-methionine
KM: high performance liquid chromatography assay method using catechol-O-methyltransferase-coupled fluorometric detection, negative cooperativity of enzyme with Hill coefficinet of 0.5; 0.0061 mM for L-methionine (pH 7.0, 37°C)
Specific activity: 216 µmol/min/mg (pH 7.0, 37°C)
Source tissue: HL-60 cell (leukemia promyelotic cells)

Taylor, J.C.; Markham, G.D. Conformational dynamics of the active site loop of S-adenosylmethionine synthetase illuminated by site-directed spin labeling (2003), Arch. Biochem. Biophys., 415, 164-171.
Organisms: Escherichia coli
Protein: metK (P0A817)
Substrates and products: ATP + L-methionine + H2O -> phosphate + diphosphate + S-adenosyl-L-methionine
KM: 0.083 mM for ATP (wild-type, pH 8.0); 0.11 mM for L-methionine (wild-type, pH 8.0); 0.13 mM for ATP (mutant D107C, pH 8.0); 0.13 mM for ATP (mutant G105C, pH 8.0); 0.18 mM for L-methionine (mutant D107R1, pH 8.0); 0.18 mM for ATP (mutant G105R1, pH 8.0); 0.19 mM for L-methionine (mutant D107R1, pH 8.0); 0.29 mM for L-methionine (mutant D107C, pH 8.0); 0.45 mM for L-methionine (mutant G105C, pH 8.0); 0.75 mM for L-methionine (mutant G105R1, pH 8.0)
kcat: 0.23 s-1 for L-methionine (mutant D107R, pH 8.0); 1.4 s-1 for L-methionine (mutant G105R, pH 8.0); 1.5 s-1 for L-methionine (wild-type, pH 8.0); 1.6 s-1 for L-methionine (mutant D107C, pH 8.0); 1.6 s-1 for L-methionine (mutant G105C, pH 8.0)
Variants: D107C (enzyme activity similar to wild-type, attachment of methanethiosulfonate spin label to form D107R1, increase in Km-value, decrease in kcat value); G105C (enzyme activity similar to wild-type, attachment of methanethiosulfonate spin label to form G105R1, increase in Km-value); mutants D107R1, D105R1, derived from mutants D107C, D105C, by addition of methanethiosulfonate spin label

Komoto, J.; Yamada, T.; Takata, Y.; Markham, G.D.; Takusagawa, F. Crystal structure of the S-adenosylmethionine synthetase ternary complex: a novel catalytic mechanism of S-adenosylmethionine synthesis from ATP and Met (2004), Biochemistry, 43, 1821-1831.
Organisms: Escherichia coli
Protein: metK (P0A817)
Reaction and mechanism: ATP + L-methionine + H2O = phosphate + diphosphate + S-adenosyl-L-methionine (neutral H14 acts as an acid to cleave the C5-O5 bond of ATP, S of methionine makes a nucleophilic attack on the C5 to form the product)
Subunits: tetramer (dimer of dimers, crystallization data)
Crystal structure: in complex with 5-adenylyl imido triphosphate and methionine

Markham, G.D.; Reczkowski, R.S. Structural studies of inhibition of S-adenosylmethionine synthetase by slow, tight-binding intermediate and product analogues (2004), Biochemistry, 43, 3415-3425.
Organisms: Escherichia coli
Protein: metK (P0A817)
Reaction and mechanism: ATP + L-methionine + H2O = phosphate + diphosphate + S-adenosyl-L-methionine (mechanism of inhibiton by product analogues and implications for reaction)
Metals and ions: Mg2+
Inhibitors (-): diimidotriphosphate (mechanism)
Ki: 0.000002 mM for diimidotriphosphate (pH 8.0)

Iloro, I.; Chehin, R.; Goni, F.M.; Pajares, M.A.; Arrondo, J.L. Methionine adenosyltransferase alpha-helix structure unfolds at lower temperatures than beta-sheet: a 2D-IR study (2004), Biophys. J., 86, 3951-3958.
Organisms: Rattus norvegicus
Source tissue: liver
Subunits: study of thermal unfolding, implications for structure and oligomerization pathway
Thermal stability: 47-51 °C (Tm-value, irreversible thermal denaturation)

Berger, B.J.; Knodel, M.H. Characterisation of methionine adenosyltransferase from Mycobacterium smegmatis and M. tuberculosis (2003), BMC Microbiol., 3, 12.
Organisms: Mycolicibacterium smegmatis
Protein: metK (Q7WYN1)
Substrates and products: ATP + L-methionine + H2O -> phosphate + diphosphate + S-adenosyl-L-methionine
Inhibitors (-): 1-methyluric acid (10 mM, 43.4% inhibition); 1-Methylxanthine (10 mM, 35.9% inhibition); 2,6-diaminopurine (10 mM, 29.3% inhibition); 2,6-dichloropurine (10 mM, 35.5% inhibition); 2-amino-6-carboxyethylmercaptopurine (10 mM, 31.9% inhibition); 2-amino-6-chloropurine riboside (10 mM, 17.2% inhibition); 2-amino-6-chloropurine-9-acetic acid (10 mM, 23.5% inhibition); 2-Aminopurine (10 mM, 11.0% inhibition); 2-Hydroxypurine (10 mM, 33.8% inhibition); 3,7-dimethyluric acid (10 mM, 27.9% inhibition); 6-benzyloxypurine (10 mM, 17.7% inhibition); 6-bromopurine (10 mM, 31.4% inhibition); 6-Chloropurine (10 mM, 31.4% inhibition); 6-Chloropurine riboside (10 mM, 17.1% inhibition); 6-Cyanopurine (10 mM, 24.2% inhibition); 6-dimethylallylaminopurine riboside (10 mM, 41.6% inhibition); 6-Dimethylaminopurine (10 mM, 28.0% inhibition); 6-Mercaptopurine (10 mM, 40.1% inhibition); 6-mercaptopurine riboside (10 mM, 30.0% inhibition); 6-propoxypurine (10 mM, 27.9% inhibition); 7-hydroxypropyl theophylline (10 mM, 16.1% inhibition); 7-Methyluric acid (10 mM, 11.4% inhibition); 7-methylxanthine (10 mM, 36.3% inhibition); 8-aza-2,6-diaminopurine (10 mM, 40.0% inhibition); 8-Azaguanine (10 mM, 81.7% inhibition); 8-chlorotheophylline (10 mM, 7.0% inhibition); alpha-methyl-DL-methionine (10 mM, 18.8% inhibition); Azathioprine (10 mM, 75.5% inhibition); cycloleucine (10 mM, 25.8% inhibition); L-ethioninamide (10 mM, 23.9% inhibition); L-ethionine (10 mM, 20.4% inhibition); L-methionine methyl ester (10 mM, 17.7% inhibition); L-methionine sulfone (10 mM, 9.2% inhibition); L-methionine sulfoxide (10 mM, 4.0% inhibition); L-methionine sulfoximine (10 mM, 12.6% inhibition); L-Penicillamine (10 mM, 15.0% inhibition); methylthio propionaldehyde (10 mM, 18.4% inhibition); not inhibitory: (R)-methioninol, 1,3,7-trimethyluric acid, 6-methylpurine; O-methylguanine (10 mM, 60.3% inhibition); uric acid (10 mM, 45.6% inhibition); xanthine (10 mM, 35.4% inhibition)
Ki: 3.7 mM for Azathioprine (37°C, pH 8.2); 4.7 mM for 8-Azaguanine (37°C, pH 8.2)
KM: 0.076 mM for ATP (37°C, pH 8.2); 0.288 mM for L-methionine (37°C, pH 8.2)
kcat: 0.93 s-1 for L-methionine (37°C, pH 8.2)
Specific activity: 1.3 µmol/min/mg